Cept1 (MGI:MGI:2139793)
Organism: Mus musculus
Type: Gene Ontology causal activity model

Annotated activities:
- Cept1 acts causally upstream of or within phosphatidylcholine biosynthetic process [direct assay: PMID 20018880]
- Cept1 has phosphotransferase activity, for other substituted phosphate groups [direct assay: PMID 20018880]
Other statements:
- Cept1 (located in endoplasmic reticulum membrane) [direct assay: PMID 12072432]